probable transcriptional regulator (PA1229); also called yeaM

Organism: Pseudomonas aeruginosa PAO1
Location: Cytoplasmic
General function: regulation of transcription, DNA-templated
Specific function: sequence-specific DNA binding transcription factor activity, sequence-specific DNA binding, DNA binding

Gene Ontology
Function: sequence-specific DNA binding transcription factor activity; sequence-specific DNA binding; DNA binding
Process: regulation of transcription, DNA-templated